Operon: tsx
Species: Escherichia coli K-12 MG1655
Database: RegulonDB 14.5
Location: 431129-432013, reverse strand
Promoter sequences: the transcription start is the capital letter

Genes in order:
1. tsx (b0411): nucleoside-specific channel-forming protein Tsx

Transcription units:
- tsx, from promoter tsxp1 (sigma70), start -232 from tsx, sequence ttcgggacgattttgtgcgtcccgcaacatctttccccgtcattttgttactctgcttacAtcacctggattgatagtaaa; repressed by DeoR, MicA, RybB; ends at a mapped terminator. Weak evidence, PMID 2265760.
- tsx, from promoter tsxp2 (sigma70), start -78 from tsx, sequence aaatgatagaactgtgaaacgaaacatatttttgtgagcaatgatttttataataggctcCtctgtatacgaaatatttag; activated by CRP-cyclic-AMP; repressed by CytR, CRP-cyclic-AMP, MicA, RybB; ends at a mapped terminator. Weak evidence, PMID 2265760, 9155036, 20000490, 2170326, 1962841, 8969182, 9466254, 1649947, 1327747, 10347150, 12391883, 1715855, 10766824.
